BRX1 (SGD:S000005437)
GO-CAM causal activity model. Organism: Saccharomyces cerevisiae S288C.

Annotated activities:
- BRX1 has 5S rRNA binding [direct assay: PMID 11864606]
- BRX1 acts in ribosomal large subunit assembly [mutant phenotype: PMID 11843177]
- BRX1 acts in exonucleolytic trimming to generate mature 5'-end of 5.8S rRNA from tricistronic rRNA transcript (SSU-rRNA, 5.8S rRNA, LSU-rRNA) [mutant phenotype: PMID 11843177]
- BRX1 acts in endonucleolytic cleavage in ITS1 upstream of 5.8S rRNA from tricistronic rRNA transcript (SSU-rRNA, 5.8S rRNA, LSU-rRNA) [mutant phenotype: PMID 11843177]
- BRX1 has rRNA primary transcript binding [direct assay: PMID 11864606]
Other statements:
- BRX1 (located in nucleolus) [direct assay: PMID 11843177]
- BRX1 (part of preribosome, large subunit precursor) [direct assay: PMID 11583614]